MNXR143872: quercetin-3-glucoside 1,6-glucosyltransferase

Reaction: UDP + quercetin-3-gentiobioside = UDP-alpha-D-glucose + quercetin 3-O-beta-D-glucoside
Mass and charge balanced.
Compounds:
- UDP (MNXM1102128; chebi:58223), C9H11N2O12P2, charge -3, SMILES O=C1C=CN([C@@H]2O[C@H](COP(=O)([O-])OP(=O)([O-])[O-])[C@@H](O)[C@H]2O)C(=O)N1
- quercetin-3-gentiobioside (MNXM740350; metacycM:CPD-14820), C27H30O17, charge 0, SMILES O=C1C(O[C@@H]2O[C@H](CO[C@@H]3O[C@H](CO)[C@@H](O)C(O)[C@H]3O)[C@@H](O)[C@H](O)[C@H]2O)=C(C2=CC(O)=C(O)C=C2)OC2=C1C(O)=CC(O)=C2
- UDP-alpha-D-glucose (MNXM1364019; chebi:58885), C15H22N2O17P2, charge -2, SMILES O=C1C=CN([C@@H]2O[C@H](COP(=O)([O-])OP(=O)([O-])O[C@H]3O[C@H](CO)[C@@H](O)[C@H](O)[C@H]3O)[C@@H](O)[C@H]2O)C(=O)N1
- quercetin 3-O-beta-D-glucoside (MNXM731494; chebi:144437), C21H19O12, charge -1, SMILES O=C1C(O[C@@H]2O[C@H](CO)[C@@H](O)[C@H](O)[C@H]2O)=C(C2=CC(O)=C(O)C=C2)OC2=C1C(O)=CC([O-])=C2
EC numbers: 2.4.1

The same reaction in each source database:
- MetaCyc RXN-13797 (quercetin-3-glucoside 1,6-glucosyltransferase): UDP-alpha-D-glucose + quercetin-3-O-beta-D-glucoside => quercetin-3-gentiobioside + UDP
- ModelSEED rxn47382 (quercetin-3-glucoside 1,6-glucosyltransferase): UDP-glucose + glucosyl 3-quercetin = UDP + quercetin-3-gentiobioside
